D-Arabinose (cpd00185) in ModelSEED biochemistry

formula C5H10O5, charge 0, mass 150.0; SMILES OC1OC[C@@H](O)[C@@H](O)[C@@H]1O; InChIKey SRBFZHDQGSBBOR-ZRMNMSDTSA-N

Synonyms: D-arabinopyranose; WURCS=2.0/1,1,0/[a122h-1x_1-5]/1/

KEGG C00216; MetaCyc D-arabinopyranose; ChEBI 46994; BiGG arab__D

Formed in:
- KDO <=> Pyruvate + D-Arabinose (rxn01151, EC 4.1.2.23)
- D-Arabinose [outside] <=> D-Arabinose [inside] (rxn05499)
- H2O [inside] + ATP [inside] + D-Arabinose [outside] => ADP [inside] + Phosphate [inside] + H+ [inside] + D-Arabinose [inside] (rxn10822)
- H+ [outside] + D-Arabinose [outside] <=> H+ [inside] + D-Arabinose [inside] (rxn12574)
- D-arabinofuranose <=> D-Arabinose (rxn45810)
- O2 + D-Lyxitol => H2O2 + D-Arabinose (rxn54730)
Consumed in:
- ATP + D-Arabinose <=> ADP + H+ + D-Arabinose5-phosphate (rxn01148, EC 2.7.1.54)
- NAD + D-Arabinose <=> NADH + H+ + D-Arabinono-1,4-lactone (rxn01149, EC 1.1.1.116, 1.1.1.117)
- NADP + D-Arabinose <=> NADPH + H+ + D-Arabinono-1,4-lactone (rxn01150, EC 1.1.1.117)
- D-Arabinose <=> D-Ribulose (rxn01152, EC 5.3.1.3)
- D-Arabinose + 3 decaprenylphosphoryl-beta-D-arabinofuranose <=> 3 (E,E,E,E,E,E,E,Z,Z) decaprenyl phosphate + tetra-arabinofuranoside (rxn10664)
- D-Arabinose + 5 decaprenylphosphoryl-beta-D-arabinofuranose <=> 5 (E,E,E,E,E,E,E,Z,Z) decaprenyl phosphate + hexa arabinofuranoside (rxn10666)
- 12 D-Arabinose + 8 mannose capped hexa arabinofuranoside + 12 tetra-arabinofuranoside <=> 32 H2O + arabinan complex (Mtb) (rxn10719)
- D-Arabinose <=> alpha-D-Ribulose (rxn15227, EC 5.3.1.3)
- 0.144 Galactose + 0.3 D-Mannose + 1.248 Xylose + 0.166 Glucuronate + 0.548 D-Arabinose + 0.166 D-Galacturonate + 3.253 alpha-D-Glucose <=> Hemicellulose (rxn31594)
- D-Arabinose <=> D-ARABINOSE (rxn44029)